OR1D5 (olfactory receptor, family 1, subfamily D, member 5)
Signalling relations curated in SPIKE. Organism: Homo sapiens.

Member of: Olfactory receptors-F1 (family)